MNXR120603: reaction in the MetaNetX namespace

Reaction: 3,15-diacetoxyscirpenol + an oxidized flavin + H2O = calonectrin + a reduced flavin + O2
Not balanced or not checked.
EC numbers: 1.14.14

The same reaction in each source database:
- MetaCyc RXN-17038: calonectrin + a reduced [NADPH-hemoprotein reductase] + dioxygen => 3,15-diacetoxyscirpenol + an oxidized [NADPH-hemoprotein reductase] + H2O
